Pathway figure: Extending a canonical pathway with PTMNavigator
Paper: PTMNavigator: interactive visualization of differentially regulated post-translational modifications in cellular signaling pathways. Julian Müller, et al. Nat Commun. 2025;16(NA). PMC11711753, F6
Text mining of the figure suggests these Homo sapiens genes: MOS, SOS1, RAF1, BRAF, MAP2K1, MAP2K2, MAPK3, MAPK1, MAPK6, MAPK4, RHOA, ROCK1, ROCK2, ARHGEF6, ARHGEF7, GAB1, RPS6KA1, ERF, SLC9A1, YBX1, GSK3B, CTTN, SGTA, CDK1, SOS2, NUP214, CIC

Caption: A Edited screenshot from PTMNavigator showing an excerpt from the pathway diagram “Regulation of Actin Cytoskeleton – WP51” and the modified peptides regulated in the Refametinib (left) and Mirdametinib (right) decryptM experiments. All regulations are downregulations. B Pathway graph of the Refametinib dataset generated by PHONEMeS. The kinases with decreased activity (determined by RoKAI + KSEA) were used as perturbation targets in the PHONEMeS input. C Proposed manual extension to the diagram “WP51”, created using the “Editing Mode” within PTMNavigator. For illustrative purposes, nodes and edges added by hand are shown in green. Source data for (A, B) are provided as a Source Data file
